# NgR-TROY-LINGO1 complex

Organism: Homo sapiens

## Subunits
Leucine-rich repeat and immunoglobulin-like domain-containing nogo receptor-interacting protein 1 (LINGO1, UniProt Q96FE5). Functional component of the Nogo receptor signaling complex (RTN4R/NGFR) in RhoA activation responsible for some inhibition of axonal regeneration by myelin-associated factors. Is also an important negative regulator of oligodentrocyte differentiation and axonal myelination. Acts in conjunction with RTN4 and RTN4R in regulating neuronal precursor cell motility during cortical development (By similarity).
Reticulon-4 receptor (RTN4R, UniProt Q9BZR6). Receptor for RTN4, OMG and MAG. Mediates axonal growth inhibition and may play a role in regulating axonal regeneration and plasticity in the adult central nervous system. Acts in conjunction with RTN4 and LIGO1 in regulating neuronal precursor cell motility during cortical development (By similarity).
Tumor necrosis factor receptor superfamily member 19 (TNFRSF19, UniProt Q9NS68). Can mediate activation of JNK and NF-kappa-B. May promote caspase-independent cell death.